Mgat4b (MGI:MGI:2143974)
GO-CAM causal activity model. Organism: Mus musculus.

Annotated activities:
- Mgat4b has acetylglucosaminyltransferase activity [direct assay: PMID 20015870]
- Mgat4b has glycosyltransferase activity [direct assay: PMID 24619415]
- Mgat4b acts causally upstream of or within protein N-linked glycosylation [genetic interaction: PMID 20015870]